C4a-C7a:*-O7a:C1c+O4a-C1c+O6a
KEGG reaction class RC00149 (atom-type changes at the reaction centre, the different atoms and the matched atoms)

## Substrate-product pairs
- D-Glyceraldehyde 3-phosphate / 3-Phospho-D-glyceroyl phosphate
- L-Glutamyl-tRNA(Glu) / (S)-4-Amino-5-oxopentanoate

## Reactions
- D-Glyceraldehyde 3-phosphate + Orthophosphate + NAD+ <=> 3-Phospho-D-glyceroyl phosphate + NADH + H+ (R01061)
- D-Glyceraldehyde 3-phosphate + Orthophosphate + NADP+ <=> 3-Phospho-D-glyceroyl phosphate + NADPH + H+ (R01063)
- L-Glutamyl-tRNA(Glu) + NADPH + H+ <=> (S)-4-Amino-5-oxopentanoate + tRNA(Glu) + NADP+ (R04109)

## Pathways
- Glycolysis / Gluconeogenesis (rn00010)
- Carbon fixation by Calvin cycle (rn00710)
- Porphyrin metabolism (rn00860)
- Metabolic pathways (rn01100)
- Biosynthesis of secondary metabolites (rn01110)
- Microbial metabolism in diverse environments (rn01120)
- Carbon metabolism (rn01200)
- Biosynthesis of amino acids (rn01230)
- Biosynthesis of cofactors (rn01240)

## Orthologs
- glyceraldehyde 3-phosphate dehydrogenase (phosphorylating) [EC:1.2.1.12] (K00134)
- glyceraldehyde-3-phosphate dehydrogenase (NAD(P)+) (phosphorylating) [EC:1.2.1.59] (K00150)
- glutamyl-tRNA reductase [EC:1.2.1.70] (K02492)
- glyceraldehyde-3-phosphate dehydrogenase (NADP+) (phosphorylating) [EC:1.2.1.13] (K05298)
- glyceraldehyde-3-phosphate dehydrogenase (phosphorylating), spermatogenic [EC:1.2.1.12] (K10705)
